Automatic matches of the figure's words to Homo sapiens gene names (unchecked): STAT3, MT-CO2, IL1B, ELL

Caption: Inflammation and cancer connection pathways. An intrinsic and an extrinsic pathway connect inflammation and cancer. The extrinsic pathway is triggered by inflammatory or infectious conditions that increase tumor risk. In the intrinsic pathway, genetic alterations induce inflammation and tumor development. Although they have a different origin, both pathways converge in the activation of key transcriptional factors and inflammatory mediators, which are responsible for the recruitment of inflammatory cells. Once recruited, these cells fuel the process of cancer-related inflammation and tumor development. This figure was made with Servier Medical Art templates, which are licensed under a Creative Commons Attribution 3.0. Unported License (https://smart.servier.com).
Paper: The Dark Side of the Force: When the Immune System Is the Fuel of Tumor Onset. Elisabeth Digifico, et al. Int J Mol Sci. 2021 Feb;22(3):1224. PMC7865698, Figure 1
Pathway figure: Inflammation and cancer connection pathways
